Candidate Homo sapiens genes, from OCR of the figure and alias matching: IFNA1, CD274, IFNAR1, IFNAR2, JAK1, JAK2, JAK3, TYK2, SOAT1, STAT1, STAT2, STAT3, STAT4, STAT6, STAT5A, STAT5B, SFN, REXO2, IRF3, GABPA, NFE2L2, HMOX1, APEX1, CCDC88A

Caption: Mechanism of action of VSV therapy. (A) The intervention of monoclonal IFNAR antibody blocks the VSV-mediated IFN inflammatory pathway and reduces type I IFN-induced PD-L1 expression. Its low expression reduced PD-L1 binding to T cells, which thus exerted normal antitumor effects. (B) VSV strongly induced the JAK/STAT pathway, and inhibition of JAK/STAT using lusolidin prevented IFN-mediated antiviral response to VSV immune clearance, which promoted VSV replication and dissemination. Similarly, type I IFN-induced PD-L1 expression was reduced, thus preventing PD-L1 from binding to T cells and providing conditions for T cells to exert normal anti-tumor effects. (C) APOBEC3 gene expression is mediated by type I IFN, targeted inhibition of APOBEC3 gene can reduce IFN-mediated tumor resistance. (D) SFN through Nrf2/HO-1 pathway activates autophagy to inhibit IRF3 activity, which suppresses the type I IFN response. The inhibition of IFN response reduces the restriction of replication of VSVΔ51, so VSV exerts its normal oncolytic effect.
Paper: The gamble between oncolytic virus therapy and IFN. Qingbo Li, et al. Front Immunol. 2022;13:971674. PMC9453641, F2
Pathway figure: Gamble between oncolytic virus therapy and IFN
